# Caffeyl alcohol
KEGG compound C12206

[Properties]
* Formula: C9H10O3
* Exact mass: 166.0630
* Mol weight: 166.17

[Reactions]
* Caffeic aldehyde + NADPH + H+ <=> Caffeyl alcohol + NADP+ (R06571, EC 1.1.1.195)
* Caffeyl alcohol + S-Adenosyl-L-methionine <=> Coniferyl alcohol + S-Adenosyl-L-homocysteine (R06575, EC 2.1.1.68)
* 4-Coumaryl alcohol <=> Caffeyl alcohol (R06580)

[Pathways]
* Phenylpropanoid biosynthesis (map00940)
* Biosynthesis of secondary metabolites (map01110)

[Classification]
* Phytochemical compounds > Phenylpropanoids > Monolignols > Caffeate derivatives

[Cross-references]
* PubChem: 14352
* KNApSAcK: C00007310
* NIKKAJI: J1.140.570C
